Reaction: NADP+ + trans-2-Heptenol <-> H+ + NADPH + trans-2-Heptenal (SABIO-RK)

Rauvolfia serpentina: 8-hydroxygeraniol dehydrogenase (EC 1.1.1.324). Source: Acyclic monoterpene primary alcohol:NADP+ oxidoreductase of Rauwolfia serpentina cells: the key enzyme in biosynthesis of monoterpene alcohols (PMID 1864846).
  trans-2-Heptenol + NADP+ => trans-2-Heptenal + NADPH + H+; tissue cell culture; rate law Ordered Bi Bi; pH 9, 25 °C; Km(trans-2-Heptenol) 0.00035 M, Vmax 1.033e-05 mol s^-1 g^-1, concentration(NADP+) 0.0004 M
  H+ + trans-2-Heptenal + NADPH => trans-2-Heptenol + NADP+; tissue cell culture; rate law Ordered Bi Bi; pH 7, 25 °C; concentration(NADPH) 0.0001 M, Vmax 1.05e-05 mol s^-1 g^-1, Km(trans-2-Heptenal) 7.9e-05 M